Reaction: 15,16-Dihydrobiliverdin + 2 an oxidized ferredoxin [iron-sulfur] cluster = 2 a reduced ferredoxin [iron-sulfur] cluster + biliverdin IXalpha
Not balanced or not checked.
Compounds:
- 15,16-Dihydrobiliverdin (MNXM1092861; biggM:dhbiliverd)
- an oxidized ferredoxin [iron-sulfur] cluster (MNXM178; metacycM:Oxidized-ferredoxins), Fe2S2*8, charge 2, SMILES [*][*][Fe+3]1([*][*])[S-2][Fe+3]([*][*])([*][*])[S-2]1
- a reduced ferredoxin [iron-sulfur] cluster (MNXM169; metacycM:Reduced-ferredoxins), Fe2S2*8, charge 1, SMILES [*][*][Fe+2]1([*][*])[S-2][Fe+3]([*][*])([*][*])[S-2]1
- biliverdin IXalpha (MNXM416; chebi:57991), C33H32N4O6, charge -2, SMILES C=CC1=C(C)/C(=C/C2=N/C(=C\C3=C(CCC(=O)[O-])C(C)=C(/C=C4\NC(=O)C(C)=C4C=C)N3)C(CCC(=O)[O-])=C2C)NC1=O

The same reaction in each source database:
- BiGG: 2 Oxidized ferredoxin + 15,16-Dihydrobiliverdin = Biliverdin cytosol + 2 Reduced ferredoxin + 2 H+

Names: 15,16-dihydrobiliverdin:ferredoxin oxidoreductase

Source identifiers: BiGG DHBILVOX_h
MetaNetX MNXR155782
